MNXR203518: resveratrol 4'-O-methyltransferase

Reaction: S-adenosyl-L-homocysteine (MNXM1102167) + 4'-O-methyl-trans-resveratrol (MNXM1411962) + H(+) (MNXM1) = S-adenosyl-L-methionine (MNXM1363767) + trans-resveratrol (MNXM727883)
Mass and charge balanced.
EC numbers: 2.1.1.399 (resveratrol 4'-O-methyltransferase)

The same reaction in each source database:
- Rhea 82187: trans-resveratrol + S-adenosyl-L-methionine = 4'-O-methyl-trans-resveratrol + S-adenosyl-L-homocysteine + H(+)
